Category: multiple (part 2 of 2)
Organism: Homo sapiens
Source: Ramilowski location, location

Members (5297):
1. MEN1, MEP1A, MEP1B, MET, MEX3A, MEX3B, MEX3C, MEX3D, MFAP1, MFN1, MFN2, MFSD8, MGAM, MGAT1, MGAT2, MGAT3, MGAT5, MGMT, MGRN1, MGST1, MGST3, MIA2, MIB2, MICA, MICB, MID1, MID1IP1, MIER1, MIF, MIF4GD, MINDY3, MINK1, MINPP1, MISP, MITF, MKI67, MKNK1, MKNK2, MLANA, MLC1, MLF1, MLLT10, MLPH, MLX, MLXIP, MLXIPL, MLYCD, MME, MMP14, MMP15
2. MMP16, MMP17, MMP2, MMP21, MMP25, MMP28, MMRN1, MMS19, MMUT, MNAT1, MNDA, MOB1B, MOB2, MOGAT2, MOGS, MORC1, MORC2, MORF4L2, MOSPD2, MOV10, MPDZ, MPG, MPHOSPH10, MPHOSPH6, MPHOSPH8, MPHOSPH9, MPIG6B, MPLKIP, MPO, MPRIP, MPV17, MPV17L, MPZL1, MR1, MRAP, MRC1, MRE11, MRFAP1, MRI1, MRPL12, MRPL3, MRPS17, MRTFA, MS4A3, MSH5, MSH6, MSL3, MSLN, MSMB, MSMO1
3. MSMP, MSN, MSR1, MSRA, MSRB2, MSRB3, MSX2, MT-ATP6, MT-CO2, MT-ND2, MT1A, MT1E, MT1F, MT1H, MT1X, MT2A, MT3, MTA1, MTA2, MTCP1, MTDH, MTF1, MTHFD1, MTHFS, MTM1, MTMR14, MTMR2, MTMR3, MTMR4, MTOR, MTPAP, MTPN, MTTP, MTUS1, MTX1, MUC1, MUC13, MUC16, MUC17, MUC2, MUC4, MUC6, MUL1, MUTYH, MVB12A, MVD, MVK, MVP, MX1, MX2
4. MYBBP1A, MYC, MYCBP, MYCBP2, MYD88, MYF5, MYG1, MYH1, MYH11, MYH2, MYH7, MYH9, MYL3, MYL6B, MYO10, MYO15A, MYO18A, MYO18B, MYO1B, MYO1C, MYO6, MYO9B, MYOC, MYOD1, MYOF, MYOZ1, MYPN, MYT1, MZB1, MZF1, N4BP2, NAA10, NAA11, NAA15, NAA20, NAA38, NAAA, NAB1, NAB2, NACA, NACC1, NAF1, NAGPA, NAMPT, NANOS3, NAP1L1, NAP1L2, NAP1L4, NAPA, NAPG
5. NASP, NAT8L, NAV1, NAV2, NAXE, NBAS, NBEA, NBL1, NBN, NBR1, NCAM1, NCAPD2, NCAPD3, NCAPG, NCAPH, NCBP1, NCBP2, NCBP3, NCF4, NCK1, NCK2, NCKAP1, NCKAP1L, NCL, NCLN, NCOA3, NCOA4, NCOA6, NCOA7, NCOR1, NCOR2, NCR3, NCS1, NCSTN, NDC1, NDE1, NDEL1, NDFIP1, NDFIP2, NDN, NDRG1, NDST1, NDUFA1, NDUFA13, NDUFA3, NDUFAF6, NDUFB6, NDUFS7, NDUFS8, NDUFV3
6. NEB, NECAB3, NECTIN1, NECTIN2, NECTIN4, NEDD4, NEDD8, NEDD9, NEIL1, NEIL2, NEK2, NEK3, NEK6, NEK7, NEK9, NELFB, NELFCD, NELFE, NELL1, NEMF, NES, NEU1, NEU4, NEURL1, NEUROD1, NF2, NFAT5, NFATC1, NFATC2, NFATC3, NFATC4, NFE2, NFE2L1, NFE2L2, NFKB1, NFKB2, NFKBIA, NFKBIB, NFKBIE, NFS1, NFU1, NFX1, NFYC, NGB, NGF, NGRN, NHERF2, NHLRC1, NHS, NIBAN2
7. NIF3L1, NIFK, NINJ2, NIPBL, NIPSNAP3A, NISCH, NKAP, NKTR, NKX2-1, NKX2-2, NLK, NLN, NLRP1, NLRP2, NLRP5, NMD3, NME1, NME2, NME3, NME8, NMI, NMNAT2, NMNAT3, NMRAL1, NMT1, NNT, NOBOX, NOC2L, NOC4L, NOL3, NOL8, NOLC1, NOMO1, NONO, NOP2, NOP53, NOP9, NOS3, NOSIP, NOSTRIN, NOTCH1, NOTCH2, NOTCH2NLA, NOTCH3, NOTCH4, NOVA1, NOX1, NOX4, NOXRED1, NPC1
8. NPC2, NPEPPS, NPHP1, NPHS1, NPHS2, NPLOC4, NPM1, NPM2, NPM3, NPR3, NPRL2, NPS, NPSR1, NQO1, NR0B1, NR0B2, NR1I2, NR1I3, NR3C1, NR3C2, NR4A1, NR4A2, NR5A1, NR6A1, NRBF2, NRBP1, NREP, NRG1, NRGN, NRIP1, NRL, NRM, NRP1, NRP2, NSD2, NSDHL, NSF, NSFL1C, NSMF, NSRP1, NSUN2, NT5C, NT5C3A, NT5M, NTHL1, NTRK1, NUAK1, NUAK2, NUCB1, NUCB2
9. NUCKS1, NUDC, NUDCD1, NUDCD2, NUDT1, NUDT12, NUDT16, NUDT6, NUDT9, NUF2, NUFIP1, NUFIP2, NUMA1, NUMB, NUMBL, NUP133, NUP153, NUP155, NUP160, NUP205, NUP210, NUP35, NUP37, NUP42, NUP43, NUP50, NUP54, NUP62, NUP85, NUP88, NUP93, NUP98, NUSAP1, NUTF2, NUTM1, NXF1, NXF2B, NXF3, NXF5, NXN, NXT1, NXT2, OAS1, OAS2, OAS3, OASL, OBSL1, OCA2, OCIAD1, OCM2
10. OCRL, ODAD4, ODC1, OFD1, OGA, OGFOD1, OGFR, OGG1, OGT, OIT3, OLA1, OLFM4, OLFML3, OLIG1, OLR1, OMA1, OPA1, OPRD1, OPRM1, OPTN, ORAI1, ORC1, ORC6, ORMDL1, ORMDL2, ORMDL3, OS9, OSBP, OSBPL1A, OSBPL3, OSBPL5, OSBPL6, OSBPL7, OSTF1, OSTM1, OTC, OTOA, OTOP1, OTOR, OTP, OTUD7B, OTX1, OXA1L, OXR1, OXSR1, OXT, P3H1, P3H2, P4HB, P4HTM
11. PA2G4, PABIR1, PABPC1, PABPC3, PABPC5, PABPN1, PACS1, PACS2, PACSIN2, PACSIN3, PADI4, PAEP, PAFAH1B2, PAG1, PAIP1, PAK1IP1, PAK2, PAK4, PAK5, PAK6, PALLD, PALMD, PAM, PAN2, PANK2, PAPOLA, PAPOLB, PAPPA, PAPPA2, PAPSS2, PAQR8, PARD6A, PARG, PARK7, PARL, PARM1, PARN, PARP1, PARP10, PARP14, PARP16, PARP3, PARP4, PARP9, PARVA, PASK, PATL1, PAWR, PAX6, PAXX
12. PBK, PBOV1, PBRM1, PBXIP1, PCBD1, PCBP1, PCBP2, PCCA, PCDH15, PCDH7, PCGF6, PCK1, PCK2, PCLAF, PCM1, PCNA, PCSK1N, PCSK5, PCSK6, PCSK7, PCSK9, PCYT1A, PCYT1B, PCYT2, PDC, PDCD11, PDCD1LG2, PDCD2, PDCD4, PDCD5, PDCD6, PDCD6IP, PDE2A, PDE3A, PDE4D, PDE4DIP, PDE5A, PDE9A, PDGFB, PDGFC, PDGFRA, PDGFRB, PDHA1, PDHA2, PDIA3, PDIA4, PDIA6, PDK1, PDLIM2, PDLIM5
13. PDPK1, PDS5A, PDSS1, PDXDC1, PDYN, PDZD2, PEA15, PEBP4, PEDS1, PEG10, PELP1, PEMT, PENK, PER1, PER2, PER3, PERP, PEX10, PEX11A, PEX11B, PEX11G, PEX12, PEX13, PEX14, PEX16, PEX19, PEX2, PEX26, PEX3, PEX5, PEX7, PFDN2, PFDN4, PFDN5, PFKFB1, PFN1, PGAM5, PGAP3, PGF, PGK1, PGM1, PGR, PGRMC2, PHACTR3, PHAX, PHB1, PHB2, PHC3, PHETA1, PHETA2
14. PHF1, PHF14, PHF19, PHF2, PHF3, PHF6, PHGDH, PHLDA1, PHLDB1, PHLPP1, PHLPP2, PI4K2A, PI4K2B, PI4KA, PI4KB, PIAS1, PIAS3, PIBF1, PICALM, PICK1, PIDD1, PIEZO1, PIF1, PIGB, PIGG, PIGH, PIGK, PIGM, PIGR, PIGS, PIGT, PIGU, PIGV, PIGZ, PIK3C2A, PIK3C2B, PIK3C2G, PIK3CB, PIK3CG, PIK3R1, PIKFYVE, PIM1, PIN1, PIN4, PINK1, PIP4K2A, PIP4K2B, PIP4P1, PIP4P2, PIP5K1A
15. PIP5K1C, PIR, PITPNM1, PITRM1, PITX1, PJA2, PKD1, PKD2, PKHD1, PKIA, PKM, PKMYT1, PKN1, PKN2, PKN3, PKNOX1, PKNOX2, PKP3, PKP4, PLA2G12A, PLA2G15, PLA2G1B, PLA2G3, PLA2G4A, PLA2G4C, PLA2G4E, PLA2G5, PLA2G6, PLA2G7, PLA2R1, PLAAT3, PLAU, PLCB1, PLCB2, PLCB3, PLCD4, PLCG1, PLCL2, PLD1, PLD2, PLD3, PLEC, PLEKHA1, PLEKHA5, PLEKHA8, PLEKHF1, PLEKHG2, PLEKHO1, PLIN2, PLIN3
16. PLK1, PLK2, PLK3, PLK4, PLN, PLOD3, PLP1, PLPP3, PLSCR2, PLSCR3, PLXDC1, PLXNB1, PMEL, PML, PMM2, PMS2, PNKD, PNMA1, PNMA2, PNPLA2, PNPLA6, PNPLA8, PNPT1, PNRC2, PODN, POFUT2, POGLUT1, POGZ, POLB, POLDIP3, POLH, POLR1G, POLR2D, POM121, POM121C, POMC, POMP, POMT1, POMT2, POP1, POP5, POR, POU2AF1, POU3F1, POU5F1, PPA1, PPARA, PPARG, PPBP, PPFIA1
17. PPFIBP1, PPHLN1, PPIA, PPIB, PPIC, PPID, PPIF, PPIG, PPIH, PPIL2, PPM1A, PPM1E, PPM1G, PPP1CA, PPP1CB, PPP1CC, PPP1R13B, PPP1R13L, PPP1R15A, PPP1R2, PPP1R7, PPP1R8, PPP1R9B, PPP2CA, PPP2CB, PPP2R1A, PPP2R1B, PPP2R2A, PPP2R3C, PPP2R5A, PPP2R5B, PPP2R5D, PPP2R5E, PPP3CA, PPP3R1, PPP4C, PPP4R2, PPP4R3A, PPP4R3B, PPP5C, PPP6C, PPP6R3, PQBP1, PRADC1, PRAM1, PRC1, PRCC, PRCP, PRDM1, PRDM2
18. PRDX1, PRDX4, PRDX5, PRDX6, PREP, PRF1, PRG4, PRICKLE1, PRKAA1, PRKAA2, PRKACA, PRKAG2, PRKAR2A, PRKAR2B, PRKCA, PRKCB, PRKCD, PRKCE, PRKCG, PRKCI, PRKCQ, PRKCZ, PRKD1, PRKD2, PRKD3, PRKDC, PRKG1, PRKN, PRKRIP1, PRKX, PRL, PRLR, PRMT1, PRMT2, PRMT3, PRMT5, PRMT7, PRNP, PROM1, PROX1, PRP4K, PRPF19, PRPF3, PRPF4, PRPF40A, PRPF8, PRPH, PRPSAP2, PRR11, PRRC1
19. PRRC2A, PRSS27, PRSS50, PRSS8, PRTN3, PRUNE1, PRUNE2, PSAP, PSEN1, PSEN2, PSENEN, PSG1, PSIP1, PSKH1, PSMA1, PSMA2, PSMA3, PSMA4, PSMA5, PSMA6, PSMA7, PSMB1, PSMB2, PSMB3, PSMB5, PSMB6, PSMB7, PSMB8, PSMC1, PSMC2, PSMC4, PSMC5, PSMD1, PSMD10, PSMD11, PSMD14, PSMD9, PSME1, PSME2, PSME3, PSMF1, PSMG1, PTBP1, PTDSS1, PTDSS2, PTEN, PTF1A, PTGDS, PTGER3, PTGER4
20. PTGES2, PTGES3, PTGFRN, PTGIS, PTGS2, PTHLH, PTK2, PTK2B, PTK6, PTMA, PTOV1, PTP4A1, PTP4A2, PTP4A3, PTPA, PTPN1, PTPN12, PTPN13, PTPN14, PTPN2, PTPN20, PTPN21, PTPN22, PTPN23, PTPN6, PTPRA, PTPRB, PTPRC, PTPRE, PTPRF, PTPRH, PTPRK, PTPRR, PTRH2, PTS, PTTG1, PTTG1IP, PUM1, PUM2, PURA, PUS1, PVR, PWP1, PXMP2, PXN, PYCARD, PYCR1, PYCR2, PYDC2, PYGB
21. PYGM, PYM1, QSOX1, QSOX2, RAB10, RAB11A, RAB11B, RAB11FIP1, RAB11FIP2, RAB11FIP3, RAB11FIP5, RAB14, RAB1A, RAB1B, RAB20, RAB21, RAB22A, RAB23, RAB24, RAB27A, RAB2A, RAB30, RAB31, RAB33B, RAB34, RAB35, RAB38, RAB3A, RAB3GAP1, RAB3GAP2, RAB3IP, RAB4A, RAB5A, RAB5B, RAB5C, RAB6C, RAB7A, RAB7B, RAB8A, RAB9A, RABAC1, RABEP1, RABEP2, RABEPK, RABGEF1, RABL6, RAC1, RACGAP1, RACK1, RAD1
22. RAD21, RAD23B, RAD50, RAD51, RAD51B, RAD51C, RAD52, RAD9A, RAE1, RAF1, RAI1, RAI14, RALBP1, RALGAPA1, RALGPS2, RALY, RAMP1, RAMP2, RAMP3, RAN, RANBP1, RANBP10, RANBP17, RANBP2, RANBP3, RANBP9, RANGAP1, RANGRF, RAP1A, RAP1B, RAPGEF1, RAPGEF3, RAPGEF6, RAPSN, RARA, RARB, RASA2, RASA3, RASA4, RASGRF1, RASGRF2, RASGRP1, RASGRP3, RASGRP4, RASIP1, RASSF1, RASSF2, RASSF5, RASSF9, RAVER1
23. RB1CC1, RBBP4, RBBP5, RBBP6, RBBP8, RBBP9, RBCK1, RBL1, RBL2, RBM12, RBM12B, RBM14, RBM22, RBM25, RBM27, RBM33, RBM38, RBM4, RBM45, RBM4B, RBM8A, RBMS3, RBMX2, RBMY1A1, RBP1, RBP2, RBPJ, RBPMS, RBX1, RC3H2, RCAN1, RCC1, RCC2, RCE1, RCHY1, RDH11, RDM1, RECK, RECQL, RECQL4, RECQL5, REEP1, REEP4, REG3A, REG4, REL, RELA, RELB, RELT, RER1
24. RERE, RERG, RET, RETN, RETSAT, REXO2, RFC1, RFC5, RFWD3, RFXANK, RGCC, RGL4, RGN, RGPD6, RGS10, RGS12, RGS13, RGS16, RGS17, RGS19, RGS2, RGS20, RGS3, RGS4, RGS6, RGS7, RHBDF1, RHOA, RHOB, RHOQ, RHOT1, RHOT2, RHOXF1, RHPN2, RIC3, RICTOR, RIDA, RIF1, RIN3, RING1, RINT1, RIOK2, RIPK3, RIPOR2, RIT2, RITA1, RLN2, RMDN2, RMDN3, RNASE2
25. RNASE3, RNASEH1, RNASEL, RNASET2, RND2, RND3, RNF11, RNF111, RNF112, RNF115, RNF122, RNF126, RNF128, RNF130, RNF139, RNF14, RNF144B, RNF146, RNF187, RNF2, RNF216, RNF25, RNF34, RNF4, RNF40, RNF43, RNF5, RNF6, RNF7, RNMT, RNPEP, RNPS1, RO60, ROBO1, ROCK1, ROCK2, ROR1, RPA1, RPA2, RPA3, RPAIN, RPAP2, RPGR, RPL10, RPL11, RPL12, RPL13, RPL13A, RPL18, RPL18A
26. RPL22, RPL23A, RPL27, RPL27A, RPL29, RPL3, RPL34, RPL39L, RPL5, RPL6, RPL7, RPL7A, RPL8, RPL9P8, RPLP0, RPLP1, RPLP2, RPN1, RPN2, RPP30, RPS10, RPS12, RPS14, RPS18, RPS19, RPS2, RPS27, RPS3, RPS3A, RPS4X, RPS6, RPS6KA1, RPS6KA2, RPS6KA3, RPS6KA5, RPS6KA6, RPS6KB1, RPS6KB2, RPS6KC1, RPS8, RPS9, RPSA, RPTOR, RRAGA, RRAGB, RRAGC, RRAGD, RRAS2, RRBP1, RREB1
27. RRM2, RRM2B, RRP15, RRP9, RSAD2, RSC1A1, RSF1, RSL1D1, RSPH1, RTCA, RTKN2, RTN1, RTN3, RTN4, RTRAF, RTTN, RUBCN, RUFY1, RUNX1T1, RUNX3, RUSC1, RUSC2, RUVBL1, RUVBL2, RWDD3, RYBP, RYR1, RYR2, RYR3, S100A1, S100A10, S100A11, S100A12, S100A13, S100A16, S100A2, S100A4, S100A6, S100A7, S100A8, S100A9, S100B, S100P, S1PR3, SACM1L, SACS, SAFB, SAFB2, SALL1, SALL4
28. SAMD1, SAMD4B, SAMHD1, SAMM50, SAMSN1, SAP18, SAPCD2, SAR1B, SARM1, SARNP, SARS1, SARS2, SART1, SART3, SAT1, SATB1, SATB2, SAV1, SBDS, SBF1, SC5D, SCAF1, SCAF11, SCAF4, SCAI, SCAMP1, SCAMP2, SCAMP3, SCAMP5, SCAND1, SCAP, SCAPER, SCARA3, SCARB1, SCARB2, SCARF1, SCD, SCD5, SCFD1, SCG2, SCG3, SCGN, SCLT1, SCN1B, SCN5A, SCOC, SCP2, SCPEP1, SCRT1, SCTR
29. SCUBE1, SCYL1, SCYL2, SCYL3, SDAD1, SDC1, SDC4, SDCBP, SDF2L1, SDF4, SDHA, SDHD, SEC13, SEC14L2, SEC14L3, SEC14L4, SEC22A, SEC22B, SEC22C, SEC23A, SEC23B, SEC23IP, SEC24C, SEC24D, SEC31A, SEC61A1, SEC61A2, SEC61B, SEC61G, SEC62, SEC63, SECTM1, SEH1L, SELE, SELENBP1, SEM1, SEMA3B, SEMA4B, SEMA4D, SEMA6D, SEMA7A, SEMG1, SEMG2, SENP1, SENP2, SENP6, SEPTIN1, SEPTIN10, SEPTIN2, SEPTIN4
30. SEPTIN5, SEPTIN6, SEPTIN7, SEPTIN9, SERAC1, SERBP1, SERGEF, SERINC1, SERPINA1, SERPINA3, SERPINA5, SERPINA9, SERPINB10, SERPINB12, SERPINB2, SERPINB3, SERPINB5, SERPINB8, SERPINB9, SERPINF1, SERPINH1, SET, SETBP1, SETD2, SETX, SF1, SF3B2, SF3B3, SFN, SFPQ, SFRP2, SFTPA1, SFTPB, SFTPC, SFXN1, SGCB, SGCD, SGK1, SGK2, SGK3, SGMS1, SGMS2, SGO1, SGPL1, SGPP1, SGPP2, SGSM3, SGTA, SH2D4A, SH3BGRL2
31. SH3BGRL3, SH3D19, SH3GL1, SH3GL2, SH3GLB1, SH3KBP1, SH3PXD2A, SH3RF1, SHC1, SHISA5, SHMT1, SHMT2, SHOC2, SHOX, SHQ1, SHROOM3, SI, SIAE, SIAH1, SIAH2, SIDT2, SIGLEC1, SIGLEC10, SIGLEC6, SIGMAR1, SIK1, SIK3, SIM2, SIN3A, SINHCAF, SIPA1, SIRT1, SIRT2, SIRT3, SIRT5, SIRT7, SIVA1, SIX1, SIX4, SIX5, SKA1, SKA2, SKA3, SKAP1, SKAP2, SKI, SKIC2, SKIC3, SKIC8, SKOR2
32. SKP1, SKP2, SLA, SLA2, SLBP, SLC11A1, SLC11A2, SLC12A2, SLC15A1, SLC15A3, SLC16A1, SLC16A6, SLC17A3, SLC17A5, SLC18A1, SLC1A1, SLC1A3, SLC1A4, SLC1A5, SLC22A17, SLC25A1, SLC25A10, SLC25A11, SLC25A12, SLC25A13, SLC25A15, SLC25A16, SLC25A17, SLC25A19, SLC25A2, SLC25A20, SLC25A23, SLC25A25, SLC25A26, SLC25A28, SLC25A31, SLC25A32, SLC25A33, SLC25A39, SLC25A4, SLC25A47, SLC25A5, SLC25A6, SLC26A11, SLC26A6, SLC26A7, SLC26A8, SLC27A1, SLC27A2, SLC27A5
33. SLC29A2, SLC2A1, SLC2A10, SLC2A11, SLC2A12, SLC2A13, SLC2A4, SLC2A4RG, SLC2A8, SLC30A4, SLC30A5, SLC30A6, SLC30A7, SLC30A9, SLC31A1, SLC33A1, SLC35A1, SLC35A2, SLC35A3, SLC35B2, SLC35C1, SLC35D1, SLC35D2, SLC35F6, SLC36A1, SLC36A2, SLC37A4, SLC38A2, SLC39A1, SLC39A3, SLC39A4, SLC39A7, SLC39A8, SLC3A1, SLC3A2, SLC40A1, SLC44A1, SLC45A2, SLC48A1, SLC4A1, SLC4A1AP, SLC4A2, SLC50A1, SLC52A1, SLC5A1, SLC5A7, SLC5A8, SLC6A3, SLC6A4, SLC6A5
34. SLC7A3, SLC7A5, SLC7A8, SLC8B1, SLC9A3, SLC9A6, SLC9A7, SLC9A8, SLC9A9, SLCO1B1, SLIRP, SLIT3, SLMAP, SLN, SLU7, SMAD1, SMAD2, SMAD3, SMAD4, SMAD5, SMAD6, SMAD7, SMAD9, SMARCA2, SMARCC1, SMARCD3, SMC1A, SMC1B, SMC2, SMC3, SMC4, SMCP, SMG1, SMG5, SMG6, SMG7, SMN1, SMO, SMOX, SMPD1, SMPD4, SMU1, SMURF1, SMURF2, SMYD3, SNAI1, SNAI2, SNAP23, SNAP25, SNAP29
35. SNAPIN, SNCA, SNCB, SNCG, SND1, SNF8, SNIP1, SNN, SNRNP200, SNRNP70, SNRPB, SNRPB2, SNRPD1, SNRPE, SNRPF, SNRPG, SNTA1, SNTB2, SNTG1, SNUPN, SNX1, SNX12, SNX15, SNX16, SNX17, SNX2, SNX20, SNX27, SNX3, SNX4, SNX5, SNX6, SNX9, SOAT1, SOAT2, SOCS1, SOCS3, SOCS7, SOD1, SON, SORBS1, SORBS2, SORBS3, SORL1, SORT1, SOX10, SOX13, SOX7, SP1, SP100
36. SP140, SPA17, SPAG11A, SPAG11B, SPAG5, SPAG8, SPAG9, SPANXA1, SPANXB1, SPANXC, SPARC, SPART, SPAST, SPATA16, SPATA17, SPATA19, SPATA2, SPATA24, SPATS2L, SPDL1, SPEN, SPG11, SPG21, SPG7, SPHK1, SPIB, SPIN1, SPIN2A, SPIN2B, SPINK4, SPINK7, SPINT2, SPIRE1, SPMIP6, SPNS1, SPOCK2, SPRED2, SPRED3, SPRY1, SPRY2, SPRY3, SPTA1, SPTAN1, SPTB, SPTBN1, SPTBN2, SPTBN4, SPTLC2, SQLE, SQSTM1
37. SRA1, SRC, SRD5A1, SREBF1, SREBF2, SREK1IP1, SRFBP1, SRGAP2, SRGN, SRP14, SRP19, SRP54, SRP68, SRP72, SRP9, SRPK1, SRPK2, SRPRB, SRPX2, SRRM1, SRRM2, SRSF1, SRSF10, SRSF11, SRSF3, SRSF6, SRSF7, SRY, SS18L1, SSB, SSBP1, SSH2, SSH3, SSNA1, SSPN, SSR1, SSR2, SSR3, SSR4, SSRP1, SSU72, ST13, ST3GAL1, ST3GAL3, ST3GAL4, ST6GAL1, ST6GALNAC1, ST6GALNAC4, ST8SIA2, ST8SIA4
38. STAB1, STAB2, STAG2, STAG3, STAM, STAMBP, STAMBPL1, STAP1, STAP2, STARD13, STARD3, STARD3NL, STARD9, STAT1, STAT2, STAT3, STAT4, STAT5A, STAT5B, STAT6, STATH, STAU1, STAU2, STC1, STEAP2, STEAP4, STH, STIM1, STIM2, STING1, STIP1, STK11, STK11IP, STK16, STK24, STK25, STK35, STK36, STK38, STK39, STK4, STK40, STMN3, STOM, STON2, STOX1, STRADA, STRADB, STRAP, STRN3
39. STS, STT3A, STT3B, STUB1, STX11, STX12, STX16, STX17, STX18, STX1A, STX5, STX6, STX7, STX8, STXBP1, SUB1, SUCLA2, SUDS3, SUFU, SUGT1, SULT2B1, SUMO1, SUMO2, SUMO3, SUN1, SUN2, SUPT16H, SUPT6H, SUPV3L1, SURF4, SURF6, SVEP1, SVIL, SWAP70, SYAP1, SYBU, SYK, SYMPK, SYNCRIP, SYNE1, SYNE2, SYNJ2, SYNJ2BP, SYNM, SYNPO, SYNPO2, SYP, SYPL1, SYT2, SYT7
40. SYT9, SYTL2, SYVN1, TACC1, TACC2, TACC3, TACSTD2, TAF15, TAF2, TAF4B, TAF7, TAF7L, TAFA2, TAFAZZIN, TALDO1, TAOK1, TAOK2, TAP1, TAP2, TAPBP, TAPBPL, TARBP2, TARS1, TAT, TAX1BP3, TBC1D10C, TBC1D4, TBCEL, TBPL1, TBPL2, TBRG4, TBX20, TBX3, TBXAS1, TCEA1, TCF20, TCF4, TCHP, TCL1A, TCOF1, TCP1, TDP1, TDP2, TDRD3, TDRD7, TDRP, TECR, TEK, TELO2, TENT4B
41. TERF1, TERT, TES, TESC, TESK2, TESMIN, TEX10, TF, TFAM, TFCP2, TFDP3, TFE3, TFEB, TFF1, TFF2, TFIP11, TFPI, TFPI2, TFR2, TFRC, TG, TGFA, TGFB1I1, TGFBI, TGFBR2, TGFBR3, TGM1, TGM2, TGOLN2, TGS1, THBD, THEM4, THG1L, THOC1, THOC2, THOC5, THOC7, THOP1, THRAP3, THRB, THRSP, THSD1, THSD7A, THTPA, TIA1, TIAL1, TIAM1, TICAM2, TIMELESS, TIMM10
42. TIMM10B, TIMM17A, TIMM17B, TIMM22, TIMM23, TIMM50, TIMM9, TIMP4, TIPIN, TJP1, TJP2, TKTL1, TLE2, TLE3, TLK2, TLN1, TLN2, TLR3, TLR4, TLX2, TM7SF2, TM9SF1, TM9SF2, TMBIM6, TMC6, TMC8, TMCO1, TMED1, TMED10, TMED2, TMED3, TMED5, TMED7, TMED9, TMEFF2, TMEM106B, TMEM11, TMEM127, TMEM132A, TMEM18, TMEM192, TMEM243, TMEM250, TMEM59, TMEM67, TMEM70, TMEM8B, TMEM9, TMEM97, TMF1
43. TMIGD3, TMOD1, TMPO, TMPRSS11A, TMPRSS11D, TMPRSS3, TMSB10, TMT1A, TMUB1, TMX1, TNF, TNFAIP1, TNFAIP3, TNFRSF10C, TNFRSF10D, TNFRSF17, TNFRSF18, TNFRSF1A, TNFRSF1B, TNFRSF25, TNFRSF6B, TNFRSF8, TNFRSF9, TNFSF10, TNFSF11, TNFSF12, TNFSF13, TNFSF13B, TNFSF14, TNFSF15, TNFSF18, TNIK, TNIP1, TNIP2, TNK2, TNKS, TNKS1BP1, TNKS2, TNNI3K, TNPO1, TNPO2, TNPO3, TNR, TNRC6A, TOB1, TOB2, TOM1, TOM1L1, TOMM34, TOMM40
44. TOMM7, TONSL, TOP1, TOP2A, TOP2B, TOP3A, TOP3B, TOPBP1, TOR1A, TOR1AIP1, TOR1AIP2, TOR1B, TOR3A, TP53, TP53BP1, TP53BP2, TP53INP1, TP53INP2, TP53TG3E, TP53TG5, TP63, TP73, TPCN1, TPD52L2, TPM2, TPM3, TPO, TPP1, TPP2, TPPP, TPR, TPRKB, TPSAB1, TPSB2, TPT1, TPTE, TPTE2, TPX2, TRA2A, TRA2B, TRADD, TRAF3, TRAF4, TRAF5, TRAF6, TRAIP, TRAK1, TRAM1, TRAPPC2, TRAPPC2L
45. TRAPPC4, TRDN, TREML1, TRHDE, TRHR, TRIAP1, TRIM10, TRIM11, TRIM13, TRIM16, TRIM21, TRIM22, TRIM23, TRIM24, TRIM25, TRIM27, TRIM28, TRIM3, TRIM31, TRIM32, TRIM35, TRIM36, TRIM37, TRIM39, TRIM41, TRIM45, TRIM47, TRIM55, TRIM63, TRIM68, TRIM69, TRIO, TRIOBP, TRIP10, TRIP11, TRIP4, TRIP6, TRIT1, TRMT10C, TRNAU1AP, TRPC4, TRPC4AP, TRPM1, TRPM3, TRPM4, TRPM5, TRPM7, TRPV1, TRPV2, TRPV4
46. TRPV6, TRRAP, TSC2, TSC22D1, TSG101, TSHR, TSN, TSNAX, TSNAXIP1, TSPAN1, TSPOAP1, TSPY1, TSPYL2, TSSK6, TST, TTBK2, TTC5, TTC7A, TTF2, TTLL12, TTLL5, TTN, TTR, TTYH2, TUB, TUBA1A, TUBA1B, TUBA1C, TUBB1, TUBB4B, TUBD1, TUBG1, TUBG2, TUFM, TULP1, TUSC1, TUT4, TWIST2, TXK, TXLNA, TXLNG, TXN, TXNDC12, TXNDC5, TXNDC8, TXNDC9, TXNIP, TXNL1, TXNRD1, TXNRD2
47. TYK2, TYMP, TYMS, TYR, TYROBP, TYRP1, U2AF1, U2AF2, UACA, UBA1, UBA3, UBA5, UBA7, UBAC1, UBAP1, UBASH3A, UBD, UBE2A, UBE2B, UBE2D1, UBE2D3, UBE2E1, UBE2E3, UBE2G1, UBE2G2, UBE2I, UBE2J1, UBE2L3, UBE2N, UBE2Q2, UBE2V1, UBE2V2, UBE2Z, UBE3A, UBE3B, UBIAD1, UBN1, UBQLN1, UBQLN2, UBQLN4, UBR4, UBTD2, UBXN11, UBXN2B, UBXN6, UCHL5, UCKL1, UCP1, UCP2, UFD1
48. UFL1, UFM1, UGCG, UGGT1, UGGT2, UGT2A1, UGT2A2, UGT2B28, UGT2B4, UGT2B7, UGT8, UHMK1, UHRF1, ULBP1, ULBP2, ULK1, UMOD, UMODL1, UNC13B, UNC13D, UNC45A, UNC50, UNG, UNKL, UPF1, UPF2, UPF3A, UPF3B, UPK1A, UPK1B, UPK2, UPK3A, UPRT, UQCRC1, UQCRFS1, URGCP, URI1, USO1, USP10, USP11, USP15, USP16, USP17L2, USP20, USP21, USP32, USP33, USP39, USP4, USP48
49. USP6, USP6NL, USP7, USP8, USP9X, UTP11, UTP4, UTRN, UVRAG, UXT, VAMP1, VAMP2, VAMP4, VAMP5, VAMP7, VAMP8, VAPA, VASN, VASP, VAV1, VAV2, VBP1, VCL, VCP, VCPIP1, VDAC1, VDAC2, VDR, VEZT, VGLL2, VGLL4, VHL, VIM, VIP, VIRMA, VKORC1, VMP1, VOPP1, VPS11, VPS13B, VPS16, VPS18, VPS25, VPS26A, VPS28, VPS29, VPS33A, VPS35, VPS36, VPS37A
50. VPS37B, VPS39, VRK1, VRK2, VSIG4, VTI1B, VWF, WAC, WAPL, WARS1, WARS2, WAS, WASF3, WASHC2C, WASL, WBP11, WBP2NL, WDR11, WDR13, WDR33, WDR44, WDR48, WDR5, WDR62, WDR77, WEE1, WFS1, WHAMM, WIPI1, WNK1, WNK2, WRAP53, WRNIP1, WT1, WTAP, WTIP, WWC1, WWOX, WWTR1, XAF1, XBP1, XDH, XIAP, XK, XPC, XPNPEP2, XPO1, XPO4, XPO5, XPO6
51. XPO7, XPOT, XRCC1, XRCC3, XRCC5, XRCC6, XRN2, XRRA1, XYLT2, YAP1, YARS1, YBX1, YBX2, YBX3, YEATS4, YIF1A, YIPF3, YIPF5, YKT6, YME1L1, YTHDC1, YWHAB, YWHAE, YWHAG, YWHAH, YWHAQ, YWHAZ, YY1AP1, ZAP70, ZBED4, ZBTB17, ZBTB33, ZBTB7A, ZC3H12D, ZC3H14, ZC3H15, ZC3HAV1, ZC4H2, ZCCHC17, ZCRB1, ZDHHC1, ZDHHC17, ZDHHC9, ZFAND2A, ZFAND5, ZFP36, ZFP91, ZFPL1, ZFYVE1, ZFYVE16
52. ZFYVE26, ZFYVE27, ZFYVE9, ZG16, ZHX3, ZKSCAN3, ZMAT3, ZMIZ1, ZMPSTE24, ZMYM3, ZMYND8, ZNF175, ZNF239, ZNF322, ZNF330, ZNF346, ZNF383, ZNF385A, ZNF395, ZNF396, ZNF397, ZNF398, ZNF410, ZNF415, ZNF425, ZNF540, ZNF592, ZNF609, ZNF622, ZNF638, ZNF649, ZNF675, ZNF687, ZNF746, ZNRF1, ZNRF2, ZP1, ZP2, ZP3, ZP4, ZPR1, ZRANB1, ZRANB2, ZW10, ZWILCH, ZWINT, ZYX